Mapk8ip2: innate immunity interactions
Curated in InnateDB. Organism: Mus musculus.

- Mapk8ip2 (Jip2) physically associates with App (physical association). coimmunoprecipitation, epithelial cell, embryonic kidney cell line, PMID 12893827
- Mapk8ip2 (Jip2) physically associates with Klc1 (physical association). anti tag coimmunoprecipitation, epithelial cell, embryonic kidney cell line, PMID 12893827